Relations of Homo sapiens ASF1B in PhosphoSitePlus, through Pathway Commons

ASF1B has its phosphorylation controlled by TLK2 [PMID 19413330, 20016786, 20068231, 22617229, 24667141, 24719451 and 2 more].